MntR regulon
Gluconobacter oxydans 621H, RegPrecise 3

Biological process: Manganese homeostasis
Effector: Manganese ion, (Mn2+)
Regulator family: DtxR
Regulator locus tag: GOX2068
Regulog: MntR - Rhodospirillales
Regulator type: Transcription factor
Regulation mode: repressor
Size: 2 genes in 2 operons
Method: comparative genomics reconstruction; positions are relative to the first gene's start codon

Regulated operons:
- mntH. Sites: ATTATTCACGGCGGAATAAA at -119 (score 4.6); AATATAGCATGTTGAATATT at -28 (score 5.6). Genes: mntH (GOX2067): Manganese transporter, NRAMP family.
- mntR. Sites: AATATTCAACATGCTATATT at -140 (score 5.6); TTTATTCCGCCGTGAATAAT at -49 (score 4.6). Genes: mntR (GOX2068): Manganese homeostasis transcriptional regulator MntR, DtxR family.
